Organism: Homo sapiens
Source: PhosphoSitePlus regulatory sites

Modified sites with a known effect (3):
- K297 ubiquitylation: RVARINGkREEGAKL | domain Sugar_tr | function: receptor internalization, induced | PMID 23640180
- K303 ubiquitylation: GKREEGAkLSMEVLR | domain Sugar_tr | function: receptor internalization, induced | PMID 23640180
- K315 ubiquitylation: VLRASLQkELTMGKG | domain Sugar_tr | function: receptor internalization, induced | PMID 23640180

Protein: SLC22A6 (solute carrier family 22 member 6)
Protein type: Membrane protein, integral; Membrane protein, multi-pass; Transporter; Transporter, SLC family
UniProt: Q4U2R8
